alpha-Carotene (cpd03218) in ModelSEED biochemistry

formula C40H56, charge 0, mass 536.0; SMILES CC1=CCCC(C)(C)C1/C=C/C(C)=C/C=C/C(C)=C/C=C/C=C(C)/C=C/C=C(C)/C=C/C1=C(C)CCCC1(C)C; InChIKey ANVAOWXLWRTKGA-JLTXGRSLSA-N

Synonyms: all-trans-alpha-carotene; beta,epsilon-carotene

KEGG C05433; MetaCyc CPD1F-118; ChEBI 28425; BiGG acaro

Formed in:
- delta-Carotene => alpha-Carotene (rxn04771, EC 5.5.1.-, 5.5.1.19)
- gamma-Carotene => alpha-Carotene (rxn04774, EC 5.5.1.18)
Consumed in:
- O2- + alpha-Carotene => Lutein (rxn04773)
- alpha-Carotene => Lutein (rxn07176)
- alpha-Carotene => Zeinoxanthin (rxn07361, EC 1.14.13.-, 1.14.13.129)
- O2 + alpha-Carotene + AH2 <=> H2O + A + alpha-Cryptoxanthin (rxn15705, EC 1.14.99.45)
- O2 + alpha-Carotene + Donor-H2 <=> H2O + alpha-Cryptoxanthin + Acceptor (rxn22633, EC 1.14.99.45)
- NADPH + O2 + H+ + alpha-Carotene => H2O + NADP + Zeinoxanthin (rxn24123, EC 1.14.13.129, 1.14.99.-)
- NADPH + O2 + alpha-Carotene => NADP + Zeinoxanthin (rxn30861)
- alpha-Carotene => alpha-Cryptoxanthin (rxn31352)
- H2O + alpha-Carotene <=> 2 H+ + alpha-Cryptoxanthin (rxn32506)
- NADPH + O2 + H+ + alpha-Carotene => H2O + NADP + alpha-Cryptoxanthin (rxn34640)
- NADH + O2 + H+ + alpha-Carotene => H2O + NAD + Zeinoxanthin (rxn39817)
- O2 + alpha-Carotene + Reduced flavin <=> H2O + H+ + Flavin + alpha-Cryptoxanthin (rxn40860, EC 1.14.14.158)
- O2 + alpha-Carotene + reduced [NADPH--hemoprotein reductase] <=> H2O + H+ + alpha-cryptoxanthin + oxidized [NADPH--hemoprotein reductase] (rxn49954)